Text mining of the figure suggests these Homo sapiens genes: IRAK1, TRAF6, TAB1, TAB2, IRF5

Caption: Upon binding of cognate ligands, such as PAMPs and LPS, to TLRs or of IL-1 to the IL-1R, inflammatory response is mediated via the myddosome complex. Adapter protein MyD88 is recruited to the cytosolic receptor domain and IRAK4 is recruited, in turn attracting IRAK1 to the complex. IRAK4 phosphorylates IRAK1, thereby activating it, leading to its subsequent hyperphosphorylation, dissociation from the complex, and binding to TRAF6. The activated TRAF6 complex drives downstream gene transcription via multiple pathways, including the NF-kB pathway. Among the sequelae are an increased expression of inflammatory cytokines, but also miR-146a, which inhibits subsequent expression of IRAK-1 and TRAF6 proteins, thereby providing a negative feedback loop. Adapted from Jain A, Kaczanowska S, Davila E. IL-1 receptor-associated kinase signaling and its role in inflammation, cancer progression, and therapy resistance. Front Immunol. 2014;5:553-561. Used with permission.
Paper: Inhibition of interleukin-1 receptor-associated kinase 1 (IRAK1) as a therapeutic strategy. Jack W. Singer, et al. Oncotarget. 2018 Sep 7;9(70):33416-33439. PMC6161786, F2
Pathway figure: Inhibition of interleukin-1 receptor-associated kinase 1 (IRAK1) as a therapeutic strategy
